A compound

## Properties
Formula: C7H12NO5R

## Reactions
N-(1-Deoxy-D-fructos-1-yl)amine + Oxygen <=> this compound + Hydrogen peroxide (R13024, EC 1.5.3.25)
this compound + H2O <=> D-Glucosone + Amine (R13025, EC 1.5.3.25)

The compound described above: 2-[(3S,4R,5R)-3,4,5,6-Tetrahydroxy-2-oxohexylidene]amine
KEGG compound C22524

## Comment
Generic compound in reaction hierarchy

## Cross-references
ChEBI: 228144
